Organism: Homo sapiens

Regulation collected from pathway and interaction resources:
1. PTK6 (Protein-tyrosine kinase 6) activates [this gene product] [HPRD, PhosphoPoint, PhosphoSite, RLIMS-P, SIGNOR, SignaLink3, Sparser, dbPTM, iPTMnet, phosphoELM; PMID 10980601, 19393627, 29914167, 21071413, 23331499, 12540842]
2. LIF (Leukemia inhibitory factor) activates [this gene product] [REACH, Sparser, Wang; PMID 17368569, 17512498]
3. CHUK (Inhibitor of nuclear factor kappa-B kinase subunit alpha) acts on [this gene product] [HPRD, PhosphoPoint; PMID 16365431]
4. IKBKB (Inhibitor of nuclear factor kappa-B kinase subunit beta) acts on [this gene product] [HPRD, InnateDB, IntAct, PhosphoPoint, SPIKE; PMID 16365431]
5. JAK2 (Tyrosine-protein kinase JAK2) activates [this gene product] [HPRD, HPRD-phos, PhosphoPoint, PhosphoSite, SIGNOR, iPTMnet, phosphoELM; PMID 12540842]
6. SRC (Proto-oncogene tyrosine-protein kinase Src) activates [this gene product] [HPRD, HPRD-phos, PhosphoPoint, PhosphoSite, SIGNOR, iPTMnet, phosphoELM; PMID 12540842]
7. Phosphorylation at Tyr22 by SRC [HPRD, KEA, PhosphoSite, SIGNOR, phosphoELM; PMID 12540842]; JAK2 [HPRD, PhosphoSite, phosphoELM]
8. Phosphorylation at Tyr250 by PTK6 [HPRD, PhosphoSite, RLIMS-P, SIGNOR, Sparser, dbPTM, phosphoELM; PMID 19393627, 29914167, 12540842]; SRC [HPRD, PhosphoSite, phosphoELM; PMID 12540842]; JAK2 [HPRD, KEA, PhosphoSite, SIGNOR, phosphoELM; PMID 12540842]
9. Phosphorylation at Tyr310 by SRC [HPRD, PhosphoSite, phosphoELM; PMID 12540842]; JAK2 [HPRD, KEA, PhosphoSite, SIGNOR, phosphoELM; PMID 12540842]
10. Phosphorylation at Tyr322 by SRC [HPRD, KEA, PhosphoSite, SIGNOR, phosphoELM; PMID 12540842]; JAK2 [HPRD, PhosphoSite, phosphoELM]
11. Binding partners, no direction known: EGFR [BioGRID, HINT, Lit-BM-17; PMID 28986450, 24658140, 25402006]; MYD88 [HPRD, InnateDB; PMID 16365431]; STAT5A [DOMINO, HPRD, SPIKE; PMID 15611091]; STAT5B [DOMINO, HPRD, SPIKE; PMID 15611091]

Intercellular roles and location: intracellular
SignaLink pathways: Receptor tyrosine kinase

Target: STAP2
Identifier: Q9UGK3
Protein name: Signal-transducing adaptor protein 2